MET (Homo sapiens): relations recorded in NCI Pathway Interaction Database
The pairs below are inferred automatically from reactions and complexes. Any citations are for those, not for the pair itself.

MET has its phosphorylation controlled by PTPN1 [PMID 18819921].